Pathway: L-isoleucine biosynthesis
Organism: Chloroflexus aurantiacus (strain ATCC 29364 / DSM 637 / Y-400-fl)

Class: Amino-acid biosynthesis

Sub-pathway: L-isoleucine from 2-oxobutanoate
Step 2 of 4: Ketol-acid reductoisomerase (NADP(+)), gene ilvC (Chy400_0177), UniProt B9LGM7, EC 1.1.1.86
  (2R)-2,3-dihydroxy-3-methylbutanoate + NADP(+) = (2S)-2-acetolactate + NADPH + H(+) [RHEA:22068]
  (2R,3R)-2,3-dihydroxy-3-methylpentanoate + NADP(+) = (S)-2-ethyl-2-hydroxy-3-oxobutanoate + NADPH + H(+) [RHEA:13493]
  Cofactors: Mg(2+)
  Evidence for the pathway: by sequence model
Step 3 of 4: Dihydroxy-acid dehydratase, gene ilvD (Chy400_3088), UniProt B9LM83, EC 4.2.1.9
  (2R)-2,3-dihydroxy-3-methylbutanoate => 3-methyl-2-oxobutanoate + H2O [RHEA:24809]
  (2R,3R)-2,3-dihydroxy-3-methylpentanoate => (S)-3-methyl-2-oxopentanoate + H2O [RHEA:27694]
  Cofactors: [2Fe-2S] cluster, Mg(2+)
  Evidence for the pathway: by sequence model
